D-glucuronyl C5-epimerase (gene GLCE, UniProt O94923, HMDBP09167, locus 15q23); also called Heparin/heparan sulfate:glucuronic acid C5-epimerase

Organism: Homo sapiens
Type: enzyme
EC: 5.1.3.17
Location: Golgi apparatus membrane; Single-pass type II membrane protein
General function: Involved in racemase and epimerase activity, acting on carbohydrates and derivatives
Specific function: Converts D-glucuronic acid residues adjacent to N- sulfate sugar residues to L-iduronic acids
Domains: C5-epim_C (PF06662)

Associated metabolites:
D-Glucurono-6,3-lactone

Gene Ontology:
Component: cell part; membrane part; intrinsic to membrane; integral to membrane
Function: catalytic activity; racemase and epimerase activity, acting on carbohydrates and derivatives; racemase and epimerase activity; isomerase activity
Process: metabolic process; primary metabolic process; carbohydrate metabolic process; polysaccharide metabolic process; polysaccharide biosynthetic process; aminoglycan biosynthetic process; glycosaminoglycan biosynthetic process

References:
PMID 19159218, PMID 18187866, PMID 16572171, PMID 10048485